Phospholipid-Olefinic-Fatty-Acids (cpd27864) in ModelSEED biochemistry

formula C12H21OR, charge 0; SMILES *C(=O)CCCCCCCC=CCC

Synonyms: a [glycerolipid] olefinic fatty acid; a [phospholipid] olefinic fatty acid

MetaCyc Glycerolipid-Olefinic-Fatty-Acids, Phospholipid-Olefinic-Fatty-Acids

Consumed in:
- S-Adenosyl-L-methionine + Phospholipid-Olefinic-Fatty-Acids <=> S-Adenosyl-homocysteine + H+ + CPD-8190 (rxn17416, EC 2.1.1.16)
- S-Adenosyl-L-methionine + Phospholipid-Olefinic-Fatty-Acids <=> S-Adenosyl-homocysteine + H+ + Phospholipid-Cyclopropane-Fatty-Acids (rxn17437, EC 2.1.1.79)